HEATR5A (Homo sapiens): relations recorded in Comparative Toxicogenomics Database

HEATR5A is affected by (-)-epigallocatechin 3-gallate [PMID 22079256, 31195006]; 2,2',4,4'-Tetrabromodiphenyl ether [PMID 31675489]; 2,4-dibromophenyl 2,4,6-tribromophenyl ether [PMID 31675489]; 2-palmitoylglycerol [PMID 37199045]; 3,3',5,5'-tetrabromobisphenol A [PMID 31675489]; Copper [PMID 20971185]; FR900359 [PMID 37730182]; Lactic Acid [PMID 30851411]; N(alpha)-methyl-L-tryptophan [PMID 31054353]; Resveratrol [PMID 23557933]; acrolein [PMID 32699268, 32845096]; aflatoxin B1 [PMID 30157460]; alpha-pinene [PMID 32699268]; benzo[a]pyrene [PMID 27901495]; benzo[a]pyrene diol epoxide I [PMID 19150397, 26238291]; bis(2-ethylhexyl) phthalate [PMID 31163220]; bisphenol A [PMID 31675489]; decabromodiphenyl ether [PMID 31675489]; doxorubicin [PMID 29803840]; leflunomide [PMID 28988120]; methylarsonous acid [PMID 24625837]; ozone [PMID 32699268, 32845096]; paracetamol [PMID 21420995]; potassium chromate [PMID 22079256]; silicon dioxide [PMID 25895662].
HEATR5A is affected by sodium arsenite [PMID 28595984, 34032870]; testosterone [PMID 33359661]; valproic acid [PMID 23179753, 27188386, 28001369, 29154799]; volatile organic compound [PMID 32699268].